Organism: Aliivibrio fischeri (strain MJ11) (Vibrio fischeri)

Sub-pathway: carbamoyl phosphate from L-arginine
Step 1 of 2: Arginine deiminase, gene arcA (VFMJ11_0398), UniProt B5F9Q1, EC 3.5.3.6
  L-arginine + H2O = L-citrulline + NH4(+) [RHEA:19597]
  Location: Cytoplasm
  Evidence for the pathway: by sequence model

Pathway: L-arginine degradation via ADI pathway (amino-acid degradation) in Aliivibrio fischeri (strain MJ11) (Vibrio fischeri).
